Complex: FLT4-ITGA5-ITGB1 complex
Species: Homo sapiens
Database: CORUM
Description: The association between integrin alpha5-beta1 and VEGFR-3 (FLT4) was observed in unstimulated cells, but stimulation with VEGFC increased complex formation. Blockade of integrin alpha5-beta1 inhibited the VEGFC-induced phosphorylation of VEGFR-3, indicating that integrin-mediated adhesion is required for the optimal activation of VEGFR-3 signaling.
Synonyms: ITGA5-ITGB1-VEGFR3 complex
Functions: regulation of vascular endothelial growth factor receptor signaling pathway; cellular response to vascular endothelial growth factor stimulus; vascular endothelial growth factor binding; regulation of lymphangiogenesis
Cell line: HMVEC cells
Purification: anti bait coimmunoprecipitation
Reference: PMID 15389531

Subunits (3):
- FLT4 (fms related receptor tyrosine kinase 4): Vascular endothelial growth factor receptor 3
- ITGA5 (integrin subunit alpha 5): Integrin alpha-5
- ITGB1 (integrin subunit beta 1): Integrin beta-1
